A compound

[Properties]
* Formula: C24H32O4S
* Exact mass: 416.2021
* Mol weight: 416.57

Name of this compound: Spironolactone
KEGG compound C07310

[Comment]
* Same as: D00443

[Cross-references]
* CAS: 52-01-7
* PubChem: 9518
* ChEBI: 9241
* PDB-CCD: SNL[PDBj]
* J-GLOBAL: J4.474A
